A KEGG ortholog group

Pathways:
* Cadherin signaling (map04519)

Functional classification:
* KEGG Orthology (KO) > Brite Hierarchies > Protein families: genetic information processing > Chromosome and associated proteins
* KEGG Orthology (KO) > Brite Hierarchies > Protein families: signaling and cellular processes > Cell adhesion molecules
* Chromosome and associated proteins > Eukaryotic type > Centrosome formation proteins > Other centriole associated proteins
* Cell adhesion molecules > Cadherins > Major cadherins

The ortholog described above: cadherin 13, H-cadherin
KEGG ortholog K06808
Symbol: CDH13

Genes in model organisms:
* Homo sapiens (human): CDH13
* Mus musculus (house mouse): Cdh13
* Rattus norvegicus (rat): Cdh13
* Danio rerio (zebrafish): cdh13

Cross-references:
* GO: 0030169

References:
* Lee SW. H-cadherin, a novel cadherin with growth inhibitory functions and diminished expression in human breast cancer. Nat Med 2:776-82 (1996) PMID:8673923
* Potter E et al. The cadherin-catenin system: implications for growth and differentiation of endocrine tissues. Endocr Rev 20:207-39 (1999) doi:10.1210/edrv.20.2.0362
